References for The MipA-interacting Protein (MipA) Family (TC 1.B.93)

Li, H., D.F. Zhang, X.M. Lin, and X.X. Peng. (2015). Outer membrane proteomics of kanamycin-resistant Escherichia coli identified MipA as a novel antibiotic resistance-related protein. FEMS Microbiol. Lett. 362:.
Reddy, B.L. and M.H. Saier, Jr. (2016). Properties and Phylogeny of 76 Families of Bacterial and Eukaryotic Organellar Outer Membrane Pore-Forming Proteins. PLoS One 11: e0152733.
van Straaten, K.E., B.W. Dijkstra, W. Vollmer, and A.M. Thunnissen. (2005). Crystal structure of MltA from Escherichia coli reveals a unique lytic transglycosylase fold. J. Mol. Biol. 352: 1068-1080.
Vinson, H.M., A. Gautam, S. Olet, P.S. Gibbs, and R. Barigye. (2010). Molecular analysis of porin gene transcription in heterogenotypic multidrug-resistant Escherichia coli isolates from scouring calves. J Antimicrob Chemother 65: 1926-1935.
Vollmer, W., M. von Rechenberg, and J.V. Höltje. (1999). Demonstration of molecular interactions between the murein polymerase PBP1B, the lytic transglycosylase MltA, and the scaffolding protein MipA of Escherichia coli. J. Biol. Chem. 274: 6726-6734.
Yang, J.N., C. Wang, C. Guo, X.X. Peng, and H. Li. (2011). Outer membrane proteome and its regulation networks in response to glucose concentration changes in Escherichia coli. Mol Biosyst 7: 3087-3093.